Pathway figure: Oncogenic BRAF signaling pathway
Paper: The role of BRAF V600 mutation in melanoma. Paolo A Ascierto, et al. J Transl Med. 2012;10:85-85. PMC3391993, Figure 1
Text mining of the figure suggests these Homo sapiens genes: KRAS, MAPK1, MAP2K1, MAPK3, HRAS, MAP2K2, BRAF, NRAS

Caption: Oncogenic BRAF signaling pathway. RTK: receptor tyrosine kinase.
